Category: Olfactory receptors, family 12
Organism: Homo sapiens
Source: HGNC, mainclass

Members (3):
1. OR12D1, OR12D2, OR12D3